CREB3L4 (cAMP responsive element binding protein 3 like 4)
Homo sapiens, CollecTRI2

Regulator class: DNA-binding transcription factor
Content: signed links from curated resources and from text mining of abstracts (ExTRI2); counts in brackets are statements of an increase or a decrease

Activated targets (14):
- KLK2 (kallikrein related peptidase 2): ExTRI2; PMID 28338058
- VEGFA (vascular endothelial growth factor A): ExTRI2 (2 up, 0 down); PMID 33637885, 37024643
- FKBP5 (FKBP prolyl isomerase 5): ExTRI2; PMID 28338058
- CASP3 (caspase 3): ExTRI2; PMID 28778797
- CASP1 (caspase 1): ExTRI2 (2 up, 0 down); PMID 32903383
- KLK4 (kallikrein related peptidase 4): ExTRI2; PMID 28338058
- NLRP3 (NLR family pyrin domain containing 3): ExTRI2 (2 up, 0 down); PMID 32903383
- DDIT3 (DNA damage inducible transcript 3): ExTRI2; PMID 28778797
- IL1B (interleukin 1 beta): ExTRI2 (2 up, 0 down); PMID 32903383
- HPGD (15-hydroxyprostaglandin dehydrogenase): ExTRI2; PMID 28338058
- KLK3 (kallikrein related peptidase 3): ExTRI2; PMID 28338058
- IL18 (interleukin 18): ExTRI2 (2 up, 0 down); PMID 32903383
- DNAJC12 (DnaJ heat shock protein family (Hsp40) member C12): ExTRI2, TRRUST; PMID 24122553, 17712038
- BAX (BCL2 associated X, apoptosis regulator): ExTRI2; PMID 28778797

Repressed targets (9):
- BCL2 (BCL2 apoptosis regulator): ExTRI2; PMID 28778797
- CASP12 (caspase 12 (gene/pseudogene)): ExTRI2; PMID 16999736
- CDKN1A (cyclin dependent kinase inhibitor 1A): ExTRI2 (0 up, 3 down); PMID 27853318
- CEBPA (CCAAT enhancer binding protein alpha): ExTRI2; PMID 25412305
- GATA3 (GATA binding protein 3): ExTRI2; PMID 25412305
- HBA2 (hemoglobin subunit alpha 2): ExTRI2; PMID 25222045
- HSPA5 (heat shock protein family A (Hsp70) member 5): ExTRI2, GOA (2 up, 1 down); PMID 16236796, 16999736
- PPARG (peroxisome proliferator activated receptor gamma): ExTRI2; PMID 25412305
- SERP1 (stress associated endoplasmic reticulum protein 1): ExTRI2; PMID 16999736

Targets with no sign in the literature, given a positive sign by the database's default rules (8):
- BAG3 (BAG cochaperone 3): ExTRI2; PMID 17712038
- GFPT1 (glutamine--fructose-6-phosphate transaminase 1): ExTRI2; PMID 37291168
- KDELR3 (KDEL endoplasmic reticulum protein retention receptor 3): ExTRI2; PMID 17712038
- MYCL (MYCL proto-oncogene, bHLH transcription factor): ExTRI2; PMID 1312669
- PCNA (proliferating cell nuclear antigen): ExTRI2; PMID 32026099
- PTPRC (protein tyrosine phosphatase receptor type C): ExTRI2; PMID 35796437
- RHCE (Rh blood group CcEe antigens): ExTRI2; PMID 21477150
- SPAG9 (sperm associated antigen 9): ExTRI2; PMID 35796437
